MNXR115073: deacetyl-[citrate-(pro-3S)-lyase] S-acetyltransferase

Reaction: S-acetyl phosphopantetheine (MNXM1112487) + O-[2'-(5-phosphoribosyl)-3'-dephospho-CoA]-L-serine residue (MNXM728735) = (R)-4'-phosphopantetheine (MNXM373) + S-acetyl-O-[2'-(5-phosphoribosyl)-3'-dephospho-CoA]-L-serine(3-) residue (MNXM730565)
Mass and charge balanced.
EC numbers: 2.3.1.49 (deacetyl-[citrate-(pro-3S)-lyase] S-acetyltransferase)

The same reaction in each source database:
- MetaCyc 2.3.1.49-RXN: a holo [citrate lyase acyl-carrier protein] + S-acetyl phosphopantetheine => an acetyl-holo [citrate lyase acyl-carrier protein] + 4'-phosphopantetheine
